EC 5.1.3.21: maltose epimerase (BRENDA)
BRENDA pathways: starch degradation
KEGG pathways: Biosynthesis of secondary metabolites; Glycolysis / Gluconeogenesis; Microbial metabolism in diverse environments
MetaCyc pathways: 1,3-propanediol biosynthesis (engineered); trehalose degradation VI (periplasmic)

Protein in Levilactobacillus brevis: IFO 3345 [Shirokane 1995]
Substrates and products in Levilactobacillus brevis: alpha-D-glucose <=> beta-D-glucose (at 26% of the activity with beta-maltose) [Shirokane 1995]; alpha-lactose -> beta-lactose (at 5% of the activity with beta-maltose) [Shirokane 1995]; beta-cellobiose -> alpha-cellobiose (at 4% of the activity with beta-maltose) [Shirokane 1995]; beta-D-glucose <=> alpha-D-glucose (at 27% of the activity with beta-maltose) [Shirokane 1995]; beta-Maltose <=> alpha-Maltose [Shirokane 1995]
Inhibitors (-) in Levilactobacillus brevis: Cu2+ [Shirokane 1995]; Hg2+ [Shirokane 1995]
KM in Levilactobacillus brevis: 2.2 mM for beta-maltose [Shirokane 1995]
Specific activity in Levilactobacillus brevis: 1710 µmol/min/mg [Shirokane 1995]
Subunits in Levilactobacillus brevis: monomer (1 * 45000, SDS-PAGE) [Shirokane 1995]
Molecular weight in Levilactobacillus brevis: 43000 Da (gel filtration) [Shirokane 1995]; 45000 Da (1 * 45000, SDS-PAGE) [Shirokane 1995]
pH optimum in Levilactobacillus brevis: 6.5-7 [Shirokane 1995]
pH range in Levilactobacillus brevis: 5-8.5 (more than 80% of activity in the pH-range pH 5.0-8.5) [Shirokane 1995]
Temperature optimum in Levilactobacillus brevis: 40 °C [Shirokane 1995]
Thermal stability in Levilactobacillus brevis: 45 °C (10 min, 50 mM phosphate buffer, stable) [Shirokane 1995]; 60 °C (10 min, 50 mM phosphate buffer, 50% loss of activity) [Shirokane 1995]

References:
[Shirokane 1995] Shirokane, Y.; Suzuki, M. A novel enzyme, maltose 1-epimerase from Lactobacillus brevis IFO 3345 (1995), FEBS Lett., 367, 177-179.